Organism: Sphingomonas paucimobilis (Pseudomonas paucimobilis)

Member: Serine palmitoyltransferase, gene spt, UniProt Q93UV0, EC 2.3.1.50
  L-serine + hexadecanoyl-CoA + H(+) => 3-oxosphinganine + CO2 + CoA [RHEA:14761] PMID:11279212, PMID:17557831, PMID:17559874, PMID:19376777
  Cofactors: pyridoxal 5'-phosphate
  Regulation: Not inhibited by relatively high concentrations of palmitoyl-CoA (PubMed:11279212). Inhibited by both D-cycloserine (DCS) and L-cycloserine (LCS), which inactivate SPT by transamination to form a free pyridoxamine 5'-phosphate (PMP) and beta-aminooxyacetaldehyde that remain bound at the active site (PubMed:20445930). Inhibition is reversed by incubation with excess pyridoxal phosphate (PubMed:20445930). Inhibited by the fungal natural product myriocin, which acts as a competitive inhibitor for both L-serine and palmitoyl-CoA substrates (PubMed:23957439).
  Location: Cytoplasm
  Evidence for the pathway: curator inference (PMID:11279212, PMID:19376777)

Pathway: sphingolipid metabolism (lipid metabolism) in Sphingomonas paucimobilis (Pseudomonas paucimobilis).
